Relations of Homo sapiens SENP3-EIF4A1 in Comparative Toxicogenomics Database, through Pathway Commons

SENP3-EIF4A1 is affected by Bisphenol B [PMID 32387340]; cadmium atom [PMID 35301059]; cisplatin [PMID 27392435].